Reduction in melanin level leads to Reduction of melanosome level
Key event relationship 1893, AOP-Wiki
Upstream event: Reduction in melanin level
Downstream event: Reduction of melanosome level

Part of:
- Inhibition of tyrosinase leads to decreased population in fish (AOP 292)